Target: MACIR
Organism: Homo sapiens
Identifier: Q96GV9
Protein name: Macrophage immunometabolism regulator

Regulation collected from pathway and interaction resources:
- Binding partners, no direction known: YWHAG [HINT, IntAct; PMID 33961781, 36931259, 32814053]

Intercellular roles and location: intracellular